mir222 (ZFIN:ZDB-MIRNAG-041217-17)
Organism: Danio rerio
Type: Gene Ontology causal activity model

Annotated activities:
- dre-mir-222 has no recorded molecular function [GO_REF:0000015]
- dre-mir-222 acts causally upstream of or within miRNA-mediated post-transcriptional gene silencing [PMID 12624257]
Other statements:
- dre-mir-222 has no recorded location [GO_REF:0000015]